Pathway figure: Conditional deletion of Sox17 reveals complex effects on uterine adenogenesis and function.
Paper: Conditional deletion of Sox17 reveals complex effects on uterine adenogenesis and function. Amy Guimarães-Young, et al. Dev Biol. ;414(2):219-227. PMC5521196, Figure 5
Possible Homo sapiens genes, matched automatically to the figure's text: LEF1, CTNNB1, SOX17

Caption: In the canonical Wnt signaling pathway, Wnt ligands stimulate the activation of β-catenin to induce transcription of Wnt target genes via interaction with the Lef1 transcription factor promoter. The absence of adenogenesis in the Pgr-Sox17 cKO mouse and presence of it in the Sprr2f-Sox17 cKO mouse suggests that Sox17 in isolated cells within the stromal compartment of the endometrium is necessary for adenogenesis while Sox17 within the epithelial compartment is dispensable. Depending on the cell type expressing Sox17 within the stroma, the mechanism by which Sox17 effects adenogenesis could be non-cell autonomous via target gene signaling (A) or cell autonomous via differentiation of a stem cell population into epithelial cells (B).
